RBMX: pathway-derived functional interactions
Reactome functional interaction network. Organism: Homo sapiens.

RBMX acts on [catalysis, same complex, shared input] ACIN1, AQR, BCAS2, BUD13, BUD31, C9ORF78, CACTIN, CASC3, CCAR1, CCDC12, CDC40, CDC5L, CHERP, CRNKL1, CTNNBL1, CWC15, CWC22, CWC25, CWC27, DDX41, DDX42, DDX46, DHX16, DHX35, DHX38, DHX8, DNAJC8, EIF4A3, FAM32A, FAM50A, GPATCH1, GPKOW, HSPA8, ISY1, LENG1, MAGOH, MAGOHB, MFAP1, NKAP, NSRP1, PHF5A, PLRG1, PNN, PPIE, PPIG, PPIL1, PPIL2, PPIL3, PPIL4, PPP1R8, PPWD1, PRCC, PRKRIP1, PRPF18, PRPF19, PRPF38A, PUF60, RBM17, RBM22, RBM5, RBM8A, RBMX2, RNF113A, RNPS1, SAP18, SDE2, SF3A1, SF3A2, SF3A3, SF3B1, SF3B2, SF3B3, SF3B4, SF3B5, SF3B6, SLU7, SMNDC1, SNIP1, SNRPA1, SNRPB2, SNRPN, SNW1, STEEP1, SYF2, TCERG1, U2SURP, UBL5, UPF3B, WBP4, WDR70, XAB2, YJU2, ZMAT2, ZNF830.
RBMX acts on [catalysis, shared input] CWF19L2, GCFC2, TFIP11.
RBMX acts on and is acted on by [catalysis, same complex, shared input] DHX15, PQBP1, SNRPB, SNRPD1, SNRPD2, SNRPD3, SNRPE, SNRPF, SNRPG, WBP11.
RBMX is acted on by [expression control] NFYA, NFYB.
RBMX is functionally linked, without direction, to [same complex, shared input] ALYREF, DDX23, DDX39B, DDX5, DHX9, EFTUD2, GTF2F1, GTF2F2, HTATSF1, IK, LSM2, LSM3, LSM4, LSM5, LSM6, LSM7, LSM8, LUC7L3, MTREX, NCBP1, NCBP2, POLR2A, POLR2B, POLR2C, POLR2D, POLR2E, POLR2F, POLR2G, POLR2H, POLR2I, POLR2J, POLR2K, POLR2L, PPIH, PRP4K, PRPF3, PRPF31, PRPF4, PRPF40A, PRPF6, PRPF8, RBM25, RBM39, RBM42, RBM7, SART1, SF1, SMU1, SNRNP200, SNRNP27, SNRNP40, SNRNP70, SNRPA, SNRPC, SNU13, SRRM1, SRRM2, SRRT, SUGP1, TXNL4A, U2AF1, U2AF1L4, U2AF2, USP39.
RBMX is functionally linked, without direction, to [same complex] CD2BP2, CLP1, CPSF1, CPSF2, CPSF3, CPSF4, CPSF6, CPSF7, CSTF1, CSTF2, CSTF2T, CSTF3, ELAVL1, ELAVL2, FIP1L1, FUS, HNRNPA0, HNRNPA1, HNRNPA2B1, HNRNPA3, HNRNPC, HNRNPD, HNRNPF, HNRNPH1, HNRNPH2, HNRNPK, HNRNPL, HNRNPM, HNRNPR, HNRNPU, HNRNPUL1, NUDT21, PABPN1, PAPOLA, PCBP1, PCBP2, PCF11, PTBP1, SRSF1, SRSF11, SRSF2, SRSF3, SRSF4, SRSF5, SRSF6, SRSF7, SRSF9, SYMPK, WDR33, YBX1.